EC 3.4.21.37: leukocyte elastase (BRENDA) (part 5 of 12)
Reaction: Hydrolysis of proteins, including elastin. Preferential cleavage Val-/- > Ala-/-
Inhibitors (-) in Homo sapiens: N-benzyl-1-(1,1,3-trioxo-1,3-dihydro-1lambda6-1,2-benzisothiazol-2-yl)-methanesulfonamide [Wei 2004]; N-phenethyl-1-(1,1,3-trioxo-1,3-dihydro-1lambda6-1,2-benzisothiazol-2-yl)-methanesulfonamide [Wei 2004]; propolis IC50: 0.002 mg dry weight per ml for ethyl acetate extract of propolis [Beyer 2005]; methoxysuccinyl-Ala-Ala-Pro-Val chloromethyl ketone (specific inhibitor) [Rescher 2006]; N-galloyl-4-alkyliden-beta-lactam (a beta-lactam with an N-linked galloyl moiety, specific noncompetitive inhibition of the enzyme, but not affecting chemotactic response and viability of polymorphonuclear leukocytes, synthesis and structure, overview) [Dell'Aica 2006]; 2-(3-trifluoromethylphenylamino)-4H-thieno[2,3-d][1,3]oxazin-4-one [Santagati 2007]; 5,6-dimethyl-2-(4-nitrophenylamino)-4H-thieno[2,3-d][1,3]thioxazin-4-one [Santagati 2007]; thieno[2,3-d]-1,3-oxazin-4-ones [Santagati 2007]; thieno[2,3-d]-1,3-thioxazin-4-ones [Santagati 2007]; thieno[3,2-d]-1,3-oxazin-4-ones [Santagati 2007]; thieno[3,2-d]-1,3-thioxazin-4-ones [Santagati 2007]; monocyte/neutrophil elastase inhibitor (i.e. MNEI, a 42 kDA serpin protein) [Woods 2005]; EPI-hNE4 (depelstat) [Attucci 2006]; alpha-1-antitrypsin (incomplete inhibition with the antielastase alpha-1-antitrypsin after binding to heparan sulfate components of syndecan-1) [Chan 2009]; leukocyte elastase inhibitor [Padron-Barthe 2008]; matrix metalloproteinase-7 (human leukocyte elastase cleaves matrix metalloproteinase-7 resulting in loss of enzymatic activity) [Alla 2008]; insulapeptolide A [Mehner 2008]; insulapeptolide B [Mehner 2008]; insulapeptolide C [Mehner 2008]; insulapeptolide D [Mehner 2008]; insulapeptolide E [Mehner 2008]; insulapeptolide F [Mehner 2008]; insulapeptolide G [Mehner 2008]; insulapeptolide H [Mehner 2008]; alpha-1-antitrypsin [Kelly 2008, Henriksen 2008]; antipain [Kelly 2008]; chymostatin [Kelly 2008]; eglin-c [Kelly 2008]; elafin (cationic protease inhibitor of human neutrophil elastase) [Kelly 2008]; EPI-hNE-4 (potent and specific inhibitor of neutrohil elastase) [Kelly 2008]; erythromycin (acts as an alternate substrate neutrophil elastase inhibitor) [Kelly 2008]; flurythromycin (inactivator of neutrophil elastase) [Kelly 2008]; greglin (fast-acting and tight-binding inhibitor of neutrophil elastase) [Kelly 2008]; human monocyte/neutrophil elastase inhibitor (effective inhibition) [Kelly 2008]; L-658758 [Kelly 2008]; leupeptin [Kelly 2008]; secretory leukoprotease inhibitor [Kelly 2008, Guyot 2008]
Inhibitors (-) in Homo sapiens: valinal [Kelly 2008]; serpin B1 [Lepretre 2009a]; alpha-1-protease inhibitor (also called alpha-1-antitrypsin) [Roghanian 2008]; elafin (also known as elastase specific inhibitor, skin-derived antileukoprotease, or trappin-2) [Roghanian 2008]; secretory leukocyte protease inhibitor [Roghanian 2008, Koizumi 2008]; sivelestat [Toyama 2008, Sienczyk 2011]; alpha-1-antichymotrypsin [Guyot 2008]; alpha-1-antitrypsin (neutrophil elastase is inactivated by 0.005 mg of alpha-1-antitrypsin for 30 min) [Guyot 2008]; elafin (substrate inhibitor of neutrophil elastase, the purified fragments of the cleaved inhibitor elafin, Lys6-Gln57 and Ser10-Gln57, are also still active for inhibiting neutrophil elastase) [Guyot 2008]; neither leupeptin, E-64, pepstatin A, benzamidine, soybean trypsin inhibitor, Nalpha-tosyl-L-lysine chloromethyl ketone, N-p-tosyl-L-phenylalanine chloromethyl ketone, EDTA, GM6001, nor phosphoramidon have any inhibitory effect [Guyot 2008]; N-(methoxysuccinyl)-Ala-Ala-Pro-Val-chloromethyl ketone [Guyot 2008]; pefabloc [Guyot 2008]; 1,2,5-thiadiazolidin-3-one 1,1-dioxide (the inhibitor causes rapid, time-dependent, irreversible loss of enzymatic activity) [Huang 2008]; N-methoxysuccinyl-Ala-Ala-Pro-Val chloromethyl ketone [Huang 2008, Averhoff 2008]; sivelestat (also known as Elaspol, a synthetic inhibitor of neutrophil elastase with high specificity) [Ujiie 2008]; elastase inhibitor III [Goulet 2008]; extracts from 12 Arnica species show inhibition of 10-97% for platelet-activating factor-induced neutrophil elastase release and 1-100% for N-formyl-L-methionyl-L-leucyl-L-phenylalanine-induced neutrophil elastase release from neutrophils [Ekenaes 2008]; an imbalance between neutrophil elastase and its inhibitors in blood is related to the development of acute respiratory distress syndrome [Wang 2009]; secretory leukoproteinase inhibitor (important inhibitor of neutrophil elastase) [Sullivan 2008]; ZD0892 (synthetic neutrophil elastase inhibitor) [Sullivan 2008]; sivelestat (selective neutrophil elastase inhibitor) [Hashimoto 2008]; budlein A inhibits neutrophil elastase release from neutrophils at 0.01683 mM for formylated bacterial tripeptide-induced release and at 0.01184 mM for platelet aggregation factor-induced release [Arakawa 2008]; leukocyte elastase inhibitor (i.e. LEI, inhibits leukocyte elastase, and also influences the automodification of poly(ADP-ribose) polymerase-1, PARP-1, which does not influence the inhibition of elastase by LEI, overview) [Lepretre 2009b]
Inhibitors (-) in Homo sapiens: (3R)-1-[3-(5-ethyl-7-methoxy-4-oxo-4H-3,1-benzoxazin-2-yl)pyridin-2-yl]piperidine-3-carboxylic acid [Shreder 2009]; (3S)-1-[3-(5-ethyl-7-methoxy-4-oxo-4H-3,1-benzoxazin-2-yl)pyridin-2-yl]piperidine-3-carboxylic acid [Shreder 2009]; 1-[3-(5-cyclobutyl-7-methoxy-4-oxo-4H-3,1-benzoxazin-2-yl)pyridin-2-yl]piperidine-4-carboxylic acid [Shreder 2009]; 1-[3-(5-cyclopropyl-7-methoxy-4-oxo-4H-3,1-benzoxazin-2-yl)pyridin-2-yl]piperidine-4-carboxylic acid [Shreder 2009]; 1-[3-(5-ethyl-4-oxo-4H-3,1-benzoxazin-2-yl)pyridin-2-yl]piperidine-4-carboxylic acid [Shreder 2009]; 1-[3-(5-ethyl-7-methoxy-4-oxo-4H-3,1-benzoxazin-2-yl)pyridin-2-yl]piperidine-4-carboxylic acid [Shreder 2009]; 1-[3-(5-methyl-4-oxo-4H-3,1-benzoxazin-2-yl)pyridin-2-yl]piperidine-4-carboxylic acid [Shreder 2009]; 1-[3-(7-methoxy-4-oxo-5-propyl-4H-3,1-benzoxazin-2-yl)pyridin-2-yl]piperidine-4-carboxylic acid [Shreder 2009]; 1-[3-[7-methoxy-4-oxo-5-(propan-2-yl)-4H-3,1-benzoxazin-2-yl]pyridin-2-yl]piperidine-4-carboxylic acid [Shreder 2009]; 2-(2-methoxypyridin-3-yl)-5-methyl-4H-3,1-benzoxazin-4-one [Shreder 2009]; 2-(2-phenoxypyridin-3-yl)-4H-3,1-benzoxazin-4-one [Shreder 2009]; 2-(2-[4-[2-(dimethylamino)ethyl]piperazin-1-yl]pyridin-3-yl)-5-ethyl-7-methoxy-4H-3,1-benzoxazin-4-one [Shreder 2009]; 2-(2-[[2-(dimethylamino)ethyl](methyl)amino]pyridin-3-yl)-5-methyl-4H-3,1-benzoxazin-4-one [Shreder 2009]; 2-(2-[[2-(dimethylamino)ethyl]amino]pyridin-3-yl)-5-methyl-4H-3,1-benzoxazin-4-one [Shreder 2009]; 2-[2-(1H-imidazol-1-yl)pyridin-3-yl]-5-methyl-4H-3,1-benzoxazin-4-one [Shreder 2009]; 2-[2-(4-butylpiperazin-1-yl)pyridin-3-yl]-5-ethyl-7-methoxy-4H-3,1-benzoxazin-4-one [Shreder 2009]; 2-[2-(4-cyclopentylpiperazin-1-yl)pyridin-3-yl]-5-ethyl-7-methoxy-4H-3,1-benzoxazin-4-one [Shreder 2009]; 2-[2-[4-(cyclopropylmethyl)piperazin-1-yl]pyridin-3-yl]-5-ethyl-7-methoxy-4H-3,1-benzoxazin-4-one [Shreder 2009]; 3-[4-[3-(5-ethyl-7-methoxy-4-oxo-4H-3,1-benzoxazin-2-yl)pyridin-2-yl]piperazin-1-yl]propanenitrile [Shreder 2009]; 4-[3-(5-ethyl-7-methoxy-4-oxo-4H-3,1-benzoxazin-2-yl)pyridin-2-yl]piperazine-1-carboxylic acid [Shreder 2009]; 5-chloro-2-(2-phenoxypyridin-3-yl)-4H-3,1-benzoxazin-4-one [Shreder 2009]; 5-cyclobutyl-7-methoxy-2-[2-(4-methylpiperazin-1-yl)pyridin-3-yl]-4H-3,1-benzoxazin-4-one [Shreder 2009]; 5-cyclobutyl-7-methoxy-2-[2-[4-(1-methylpiperidin-4-yl)piperazin-1-yl]pyridin-3-yl]-4H-3,1-benzoxazin-4-one [Shreder 2009]; 5-cyclopropyl-7-methoxy-2-[2-(4-methylpiperazin-1-yl)pyridin-3-yl]-4H-3,1-benzoxazin-4-one [Shreder 2009]
Inhibitors (-) in Homo sapiens: 5-cyclopropyl-7-methoxy-2-[2-[4-(1-methylpiperidin-4-yl)piperazin-1-yl]pyridin-3-yl]-4H-3,1-benzoxazin-4-one [Shreder 2009]; 5-ethyl-2-[2-(4-methylpiperazin-1-yl)pyridin-3-yl]-4H-3,1-benzoxazin-4-one [Shreder 2009]; 5-ethyl-2-[2-[4-(1-methylpiperidin-4-yl)piperazin-1-yl]pyridin-3-yl]-4H-3,1-benzoxazin-4-one [Shreder 2009]; 5-ethyl-2-[2-[4-(2-hydroxyethyl)piperazin-1-yl]pyridin-3-yl]-7-methoxy-4H-3,1-benzoxazin-4-one [Shreder 2009]; 5-ethyl-7-methoxy-2-(2-[4-[2-(morpholin-4-yl)ethyl]piperazin-1-yl]pyridin-3-yl)-4H-3,1-benzoxazin-4-one [Shreder 2009]; 5-ethyl-7-methoxy-2-[2-(4-methylpiperazin-1-yl)pyridin-3-yl]-4H-3,1-benzoxazin-4-one [Shreder 2009]; 5-ethyl-7-methoxy-2-[2-[4-(1-methylpiperidin-4-yl)piperazin-1-yl]pyridin-3-yl]-4H-3,1-benzoxazin-4-one [Shreder 2009]; 5-ethyl-7-methoxy-2-[2-[4-(2-methoxyethyl)piperazin-1-yl]pyridin-3-yl]-4H-3,1-benzoxazin-4-one [Shreder 2009]; 5-ethyl-7-methoxy-2-[2-[4-(2-methylpropyl)piperazin-1-yl]pyridin-3-yl]-4H-3,1-benzoxazin-4-one [Shreder 2009]; 5-methoxy-2-(2-phenoxypyridin-3-yl)-4H-3,1-benzoxazin-4-one [Shreder 2009]; 5-methyl-2-(2-methylpyridin-3-yl)-4H-3,1-benzoxazin-4-one [Shreder 2009]; 5-methyl-2-(2-phenoxy-pyridin-3-yl)-benzo[d][1,3]oxazin-4-one (development and synthesis, overview) [Shreder 2009]; 5-methyl-2-(2-phenoxyphenyl)-4H-3,1-benzoxazin-4-one [Shreder 2009]; 5-methyl-2-(2-phenoxypyridin-3-yl)-4H-3,1-benzoxazin-4-one [Shreder 2009]; 5-methyl-2-(2-[[2-(morpholin-4-yl)ethyl]amino]pyridin-3-yl)-4H-3,1-benzoxazin-4-one [Shreder 2009]; 5-methyl-2-(6-methylpyridin-3-yl)-4H-3,1-benzoxazin-4-one [Shreder 2009]; 5-methyl-2-(pyridin-3-yl)-4H-3,1-benzoxazin-4-one [Shreder 2009]; 5-methyl-2-[2-(4-methylpiperazin-1-yl)pyridin-3-yl]-4H-3,1-benzoxazin-4-one [Shreder 2009]; 5-methyl-2-[2-[4-(1-methylpiperidin-4-yl)piperazin-1-yl]pyridin-3-yl]-4H-3,1-benzoxazin-4-one [Shreder 2009]; 5-tert-butyl-7-methoxy-2-[2-(4-methylpiperazin-1-yl)pyridin-3-yl]-4H-3,1-benzoxazin-4-one [Shreder 2009]; 7-(dimethylamino)-5-ethyl-2-[2-(4-methylpiperazin-1-yl)pyridin-3-yl]-4H-3,1-benzoxazin-4-one [Shreder 2009]; 7-(dimethylamino)-5-ethyl-2-[2-[4-(1-methylpiperidin-4-yl)piperazin-1-yl]pyridin-3-yl]-4H-3,1-benzoxazin-4-one [Shreder 2009]; 7-methoxy-2-[2-(4-methylpiperazin-1-yl)pyridin-3-yl]-5-(propan-2-yl)-4H-3,1-benzoxazin-4-one [Shreder 2009]; 7-methoxy-2-[2-(4-methylpiperazin-1-yl)pyridin-3-yl]-5-propyl-4H-3,1-benzoxazin-4-one [Shreder 2009]; 7-methoxy-2-[2-[4-(1-methylpiperidin-4-yl)piperazin-1-yl]pyridin-3-yl]-5-(propan-2-yl)-4H-3,1-benzoxazin-4-one [Shreder 2009]
Inhibitors (-) in Homo sapiens: 7-methoxy-2-[2-[4-(1-methylpiperidin-4-yl)piperazin-1-yl]pyridin-3-yl]-5-propyl-4H-3,1-benzoxazin-4-one [Shreder 2009]; 2-[2-(4-methyl-piperazin-1-yl)-pyridin-3-yl] derivative inhibitor development and synthesis, structure-activity relationship study, overview [Shreder 2009]; (-)-epigallocatechin-3-gallate [Xu 2010]; (E)-6-O-p-coumaroyl scandoside methyl ester (an iridoid glycoside isolated from the methanolic extract of Hedyotis diffusa, usage of air-dried whole plant) [Xu 2010]; (E)-6-O-p-feruloyl scandoside methyl ester (an iridoid glycoside isolated from the methanolic extract of Hedyotis diffusa, usage of air-dried whole plant) [Xu 2010]; (E)-6-O-p-methoxycinnamoyl scandoside methyl ester (an iridoid glycoside isolated from the methanolic extract of Hedyotis diffusa, usage of air-dried whole plant. Molecular docking simulation and structural model for the inhibition of human neutrophil elastase, overview) [Xu 2010]; (Z)-6-O-p-coumaroyl scandoside methyl ester (an iridoid glycoside isolated from the methanolic extract of Hedyotis diffusa, usage of air-dried whole plant) [Xu 2010]; (Z)-6-O-p-methoxycinnamoyl scandoside methyl ester (an iridoid glycoside isolated from the methanolic extract of Hedyotis diffusa, usage of air-dried whole plant) [Xu 2010]; synthesis of a series of peptide-based transition-state human neutrophil elastase inhibitors with N-terminal acidic moieties, evaluation of in vitro and in vivo inhibitory activities, overview [Inoue 2009]; N-([3-(carboxymethyl)-2,4-dioxo-3,4-dihydropyrimidin-1(2H)-yl]acetyl)-L-valyl-N-[(2S)-1-(1,3-benzoxazol-2-yl)-3-methyl-1-oxobutan-2-yl]-L-prolinamide [Inoue 2009]; N-([3-(carboxymethyl)-2,4-dioxo-3,4-dihydropyrimidin-1(2H)-yl]acetyl)-L-valyl-N-[(3R,S)1,1,1-trifluoro-4-methyl-2-oxopentan-3-yl]-L-prolinamide [Inoue 2009]; N-([3-(carboxymethyl)-2,4-dioxo-3,4-dihydropyrimidin-1(2H)-yl]acetyl)-L-valyl-N-[(3S)-1-(benzylamino)-4-methyl-1,2-dioxopentan-3-yl]-L-prolinamide [Inoue 2009]; N-([3-(carboxymethyl)-2,4-dioxo-3,4-dihydropyrimidin-1(2H)-yl]acetyl)-L-valyl-N-[(3S)-1-methoxy-4-methyl-1,2-dioxopentan-3-yl]-L-prolinamide [Inoue 2009]; N-([3-(carboxymethyl)-2,4-dioxoimidazolidin-1-yl]acetyl)-L-valyl-N-[(2S)-1-(1,3-benzoxazol-2-yl)-3-methyl-1-oxobutan-2-yl]-L-prolinamide [Inoue 2009]; N-([3-(carboxymethyl)-2,5-dioxoimidazolidin-1-yl]acetyl)-L-valyl-N-[(2S)-1-(1,3-benzoxazol-2-yl)-3-methyl-1-oxobutan-2-yl]-L-prolinamide [Inoue 2009]; N-([3-(carboxymethyl)-2,6-dioxo-3,6-dihydropyrimidin-1(2H)-yl]acetyl)-L-valyl-N-[(2S)-1-(1,3-benzoxazol-2-yl)-3-methyl-1-oxobutan-2-yl]-L-prolinamide [Inoue 2009]
Inhibitors (-) in Homo sapiens: N-([3-(carboxymethyl)-2,6-dioxotetrahydropyrimidin-1(2H)-yl]acetyl)-L-valyl-N-[(2S)-1-(1,3-benzoxazol-2-yl)-3-methyl-1-oxobutan-2-yl]-L-prolinamide [Inoue 2009]; N-([3-(carboxymethyl)-2-oxoimidazolidin-1-yl]acetyl)-L-valyl-N-[(2S)-1-(1,3-benzoxazol-2-yl)-3-methyl-1-oxobutan-2-yl]-L-prolinamide [Inoue 2009]; N-([3-(carboxymethyl)-2-oxoimidazolidin-1-yl]acetyl)-L-valyl-N-[(3R)-1,1,1-trifluoro-4-methyl-2-oxopentan-3-yl]-L-prolinamide [Inoue 2009]; N-([3-(carboxymethyl)-2-oxoimidazolidin-1-yl]acetyl)-L-valyl-N-[(3S)-1,1,1-trifluoro-4-methyl-2-oxopentan-3-yl]-L-prolinamide (i.e. AE-3763, it effects in lipopolysaccharide-induced lung injury model of lung edema and leukocyte infiltration, overveiw) [Inoue 2009]; N-([3-(carboxymethyl)-4,4-dimethyl-2,5-dioxoimidazolidin-1-yl]acetyl)-L-valyl-N-[(2S)-1-(1,3-benzoxazol-2-yl)-3-methyl-1-oxobutan-2-yl]-L-prolinamide [Inoue 2009]; N-([3-(carboxymethyl)-5,5-dimethyl-2,4-dioxoimidazolidin-1-yl]acetyl)-L-valyl-N-[(2S)-1-(1,3-benzoxazol-2-yl)-3-methyl-1-oxobutan-2-yl]-L-prolinamide [Inoue 2009]; N-([3-(carboxymethyl)-5-methyl-2,4-dioxo-3,4-dihydropyrimidin-1(2H)-yl]acetyl)-L-valyl-N-[(2S)-1-(1,3-benzoxazol-2-yl)-3-methyl-1-oxobutan-2-yl]-L-prolinamide [Inoue 2009]; N-([4-(carboxymethoxy)phenoxy]acetyl)-L-valyl-N-[(benzoxazol-2-yl)-3-methyl-1-oxobutan-2-yl]-L-prolinamide [Inoue 2009]; N-([4-(carboxymethyl)-2,3-dioxopiperazin-1-yl]acetyl)-L-valyl-N-[(2S)-1-(1,3-benzoxazol-2-yl)-3-methyl-1-oxobutan-2-yl]-L-prolinamide [Inoue 2009]; N-([4-(carboxymethyl)-2,3-dioxopiperazin-1-yl]acetyl)-L-valyl-N-[(3S)-1-(benzylamino)-4-methyl-1,2-dioxopentan-3-yl]-L-prolinamide [Inoue 2009]; N-([4-(carboxymethyl)-2,3-dioxopiperazin-1-yl]acetyl)-L-valyl-N-[(3S)-1-methoxy-4-methyl-1,2-dioxopentan-3-yl]-L-prolinamide [Inoue 2009]; N-([4-(carboxymethyl)-2,5-dioxopiperazin-1-yl]acetyl)-L-valyl-N-[(2S)-1-(1,3-benzoxazol-2-yl)-3-methyl-1-oxobutan-2-yl]-L-prolinamide [Inoue 2009]; N-([4-(carboxymethyl)-3,5-dioxo-4,5-dihydro-1,2,4-triazin-2(3H)-yl]acetyl)-L-valyl-N-[(2S)-1-(1,3-benzoxazol-2-yl)-3-methyl-1-oxobutan-2-yl]-L-prolinamide [Inoue 2009]; N-([4-(carboxymethyl)-6-methyl-3,5-dioxo-4,5-dihydro-1,2,4-triazin-2(3H)-yl]acetyl)-L-valyl-N-[(2S)-1-(1,3-benzoxazol-2-yl)-3-methyl-1-oxobutan-2-yl]-L-prolinamide [Inoue 2009]; N-([4-(carboxymethyl)piperazin-1-yl]acetyl)-L-valyl-N-[(2S)-1-(1,3-benzoxazol-2-yl)-3-methyl-1-oxobutan-2-yl]-L-prolinamide [Inoue 2009]; N-[(2,4-dioxo-3,4-dihydropyrimidin-1(2H)-yl)acetyl]-L-valyl-N-[(3R,S)-1,1,1-trifluoro-4-methyl-2-oxopentan-3-yl]-L-prolinamide [Inoue 2009]
Inhibitors (-) in Homo sapiens: sivelestat sodium hydrate (a selective inhibitor of neutrophil elastase, the compound is effective in reducing acute lung injury associated with systemic inflammatory response syndrome, SIRS. In patients with thoracic esophageal cancer undergoing thoracoscopic esophagectomy with extended lymph node dissection, the inhibitor treatment prevents postoperative hypercytokinemia and hypoxia secondary to SIRS in a clinical study, overview) [Kawahara 2010]; sivelestat (a selective neutrophil elastase inhibitor) [Kobayashi 2010]; 5-chloro-2-(2-bromophenyl)-4H-benzo[d][1,3]oxazin-4-one [Hsieh 2010]; 5-chloro-2-(2-chlorophenyl)-4H-benzo[d][1,3]oxazin-4-one [Hsieh 2010]; 5-chloro-2-(2-fluorophenyl)-4H-benzo[d][1,3]oxazin-4-one [Hsieh 2010]; 5-chloro-2-(2-methoxyphenyl)-4H-benzo[d][1,3]oxazin-4-one [Hsieh 2010]; 5-chloro-2-(2-methylphenyl)-4H-benzo[d][1,3]oxazin-4-one [Hsieh 2010]; 7-chloro-2-(2-bromophenyl)-4H-benzo[d][1,3]oxazin-4-one [Hsieh 2010]; 7-chloro-2-(2-chlorophenyl)-4H-benzo[d][1,3]oxazin-4-one [Hsieh 2010]; 7-chloro-2-(2-fluorophenyl)-4H-benzo[d][1,3]oxazin-4-one [Hsieh 2010]; 7-chloro-2-(2-methoxyphenyl)-4H-benzo[d][1,3]oxazin-4-one [Hsieh 2010]; 7-chloro-2-(2-methylphenyl)-4H-benzo[d][1,3]oxazin-4-one [Hsieh 2010]; 8-chloro-2-(2-bromophenyl)-4H-benzo[d][1,3]oxazin-4-one [Hsieh 2010]; 8-chloro-2-(2-chlorophenyl)-4H-benzo[d][1,3]oxazin-4-one [Hsieh 2010]; 8-chloro-2-(2-fluorophenyl)-4H-benzo[d][1,3]oxazin-4-one [Hsieh 2010]; 8-chloro-2-(2-methoxyphenyl)-4H-benzo[d][1,3]oxazin-4-one [Hsieh 2010]; 8-chloro-2-(2-methylphenyl)-4H-benzo[d][1,3]oxazin-4-one [Hsieh 2010]; synthesis and evaluation of benzoxazinone derivatives, inhibitory effect on neutrophil elastase, and effects on enzyme release from FMLP-activated human neutrophils, overview [Hsieh 2010]; MeO-Suc-Ala-Ala-Pro-Ala-CH2Cl [Hajjar 2010]; MeO-Suc-Ala-Ala-Pro-Val-CH2Cl [Hajjar 2010]; sivelestat (inhibits the enzyme and reduces brain edema and vascular permeability , and subsequently improves the neurological deficits in an acute focal ischemia. The inhibitor rescues the cultured endothelial cells from neutrophil elastase-induced damage. It can protect the blood-brain barrier function in acute cerebral ischemia) [Ikegame 2010]; sivelestat sodium hydrate (i.e. sodium N-[2-w4-(2,2-dimethylpropionyloxy) phenylsulfonylaminox benzoyl] aminoacetate tetrahydrate, a polymorphonuclear neutrophil elastase inhibitor. It may attenuate neutrophil elastase or proinflammatory cytokines, and improve pulmonary dysfunction in patients undergoing a cardiopulmonary bypass and aortic valve replacement) [Fujii 2010]
Inhibitors (-) in Homo sapiens: sivelestat (a specific inhibitor of neutrophil elastase, it reduces the risk for ling dysfunction in patients after undergoing on-pump coronary artery bypass surgery, clinical study, overview) [Abe 2009]; MCoTI-II K10A (a MCoTI-II exchange analogue) [Thongyoo 2009]; MCoTI-II K10F (a MCoTI-II exchange analogue) [Thongyoo 2009]; MCoTI-II K10V (a MCoTI-II exchange analogue) [Thongyoo 2009]; MCoTI-II modification and engineering by active site loop exchanges and truncations develop analogues with potent activity against leukocyte elastase, overview. No inhibition by MCoTI-I and MCoTI-II, and by analogues MCoTI-II K10R, MCoTI-II K10Q, and by MCoTI-II truncation analogues [Thongyoo 2009]; 1-(2-((1-methyl-1H-imidazol-2-ylthio)methyl)phenyl)-3,3-diethylazetidine-2,4-dione [Mulchande 2010]; 1-(2-((5-phenyl-1,3,4-oxadiazol-2-ylthio)methyl)phenyl)-3,3-diethylazetidine-2,4-dione [Mulchande 2010]; 1-(2-((benzo[d]oxazol-2-ylthio)methyl)phenyl)-3,3-diethylazetidine-2,4-dione [Mulchande 2010]; 1-(2-((benzo[d]thiazol-2-ylthio)methyl)phenyl)-3,3-diethylazetidine-2,4-dione [Mulchande 2010]; 1-(4-((5-phenyl-1,3,4-oxadiazol-2-ylthio)methyl)phenyl)-3,3-diethylazetidine-2,4-dione [Mulchande 2010]; 1-(4-((benzo[d]oxazol-2-ylthio)methyl)phenyl)-3,3-diethylazetidine-2,4-dione [Mulchande 2010]; 1-(4-((benzo[d]thiazol-2-ylthio)methyl)phenyl)-3,3-diethylazetidine-2,4-dione [Mulchande 2010]; 1-(4-chlorophenyl)-3,3-diethylazetidine-2,4-dione [Mulchande 2010]; 1-(4-chlorophenyl)-3,3-dimethylazetidine-2,4-dione [Mulchande 2010]; 1-(6-((benzo[d]thiazol-2-ylthio)methyl)pyridin-3-yl)-3,3-diethylazetidine-2,4-dione [Mulchande 2010]; 1-benzyl-3,3-dimethylazetidine-2,4-dione [Mulchande 2010]; 2-(4-(3,3-diethyl-2,4-dioxoazetidin-1-yl)benzylthio)benzo[d ]-oxazole-6-carboxylic acid [Mulchande 2010]; 3,3-diethyl-1-(4-((phenylthio)methyl)phenyl)azetidine-2,4-dione [Mulchande 2010]; 3,3-diethyl-1-(4-methoxyphenyl)azetidine-2,4-dione [Mulchande 2010]; 3,3-diethyl-1-(4-methylphenyl)azetidine-2,4-dione [Mulchande 2010]; 3,3-diethyl-1-(6-methylpyridin-3-yl)azetidine-2,4-dione [Mulchande 2010]; 3,3-diethyl-1-(naphthalen-1-yl)azetidine-2,4-dione [Mulchande 2010]; 3,3-diethyl-1-(pyridin-3-yl)azetidine-2,4-dione [Mulchande 2010]; 3,3-diethyl-1-o-tolylazetidine-2,4-dione [Mulchande 2010]; 3,3-diethyl-1-phenylazetidine-2,4-dione [Mulchande 2010]; 3,3-diethyl-1-[4-(naphthalen-2-yloxy)phenyl]azetidine-2,4-dione [Mulchande 2010]; 3,3-dimethyl-1-phenylazetidine-2,4-dione [Mulchande 2010]
Inhibitors (-) in Homo sapiens: 3-benzyl-3-ethyl-1-phenylazetidine-2,4-dione [Mulchande 2010]; 3-benzyl-3-methyl-1-phenylazetidine-2,4-dione [Mulchande 2010]; 3-ethyl-3-isobutyl-1-phenylazetidine-2,4-dione [Mulchande 2010]; 4-(3,3-diethyl-2,4-dioxoazetidin-1-yl)benzonitrile [Mulchande 2010]; ethyl [4-(3,3-diethyl-2,4-dioxoazetidin-1-yl)phenyl]acetate [Mulchande 2010]; 4-oxo-beta-lactams are selective and potent inhibitors of leukocyte elastase, 4-oxo-beta-lactams containing a heteroarylthiomethyl group on the para position of an N1-aryl moiety afforded highly potent and selective inhibition of the enzyme, even at a very low inhibitor to enzyme ratio, structure-activity relationship analysis, inhibition mechanisms, molecular modelling, overview [Mulchande 2010]; clitocybin D (4-(4,6-dihydroxy-3-methoxy-3Hisoindol-1-yl)-benzoic acid, isolated from mycelia culture broth of Clitocybe aurantiaca, structure determination by NMR and mass spectroscopy) [Kim 2009]; bis(2,3,5-trimethylphenyl) (1-[[(benzyloxy)carbonyl]amino]-3-methylbutyl)phosphonate [Sienczyk 2011]; bis(2,3-dimethylphenyl) (1-[[(benzyloxy)carbonyl]amino]-3-methylbutyl)phosphonate [Sienczyk 2011]; bis(2-methylphenyl) (1-[[(benzyloxy)carbonyl]amino]-3-methylbutyl)phosphonate [Sienczyk 2011]; bis(3,4,5-trimethylphenyl) (1-[[(benzyloxy)carbonyl]amino]-3-methylbutyl)phosphonate [Sienczyk 2011]; bis(3,4-dimethylphenyl) (1-[[(benzyloxy)carbonyl]amino]-3-methylbutyl)phosphonate [Sienczyk 2011]; bis(3-chlorophenyl) (1-[[(benzyloxy)carbonyl]amino]-3-methylbutyl)phosphonate [Sienczyk 2011]; bis(3-chlorophenyl) (1-[[(benzyloxy)carbonyl]amino]propyl)phosphonate [Sienczyk 2011]; bis(4-chlorophenyl) (1-[[(benzyloxy)carbonyl]amino]-3-methylbutyl)phosphonate [Sienczyk 2011]; bis(4-chlorophenyl) (1-[[(benzyloxy)carbonyl]amino]pentyl)phosphonate [Sienczyk 2011]; bis(4-chlorophenyl) (1-[[(benzyloxy)carbonyl]amino]propyl)phosphonate [Sienczyk 2011]; bis(4-ethylphenyl) (1-[[(benzyloxy)carbonyl]amino]-2-methylpropyl)phosphonate [Sienczyk 2011]; bis(4-ethylphenyl) (1-[[(benzyloxy)carbonyl]amino]-3-methylbutyl)phosphonate [Sienczyk 2011]; bis(4-ethylphenyl) (1-[[(benzyloxy)carbonyl]amino]butyl)phosphonate [Sienczyk 2011]; bis(4-ethylphenyl) (1-[[(benzyloxy)carbonyl]amino]ethyl)phosphonate [Sienczyk 2011]; bis(4-ethylphenyl) (1-[[(benzyloxy)carbonyl]amino]propyl)phosphonate [Sienczyk 2011]; bis(4-methoxyphenyl) (1-[[(benzyloxy)carbonyl]amino]-2-methylpropyl)phosphonate [Sienczyk 2011]; bis(4-methoxyphenyl) (1-[[(benzyloxy)carbonyl]amino]pentyl)phosphonate [Sienczyk 2011]
Inhibitors (-) in Homo sapiens: bis(4-methoxyphenyl) (1-[[(benzyloxy)carbonyl]amino]propyl)phosphonate [Sienczyk 2011]; bis(4-methylphenyl) (1-[[(benzyloxy)carbonyl]amino]-3-methylbutyl)phosphonate [Sienczyk 2011]; bis(4-tert-butylphenyl) (1-[[(benzyloxy)carbonyl]amino]-2-methylpropyl)phosphonate [Sienczyk 2011]; bis(4-tert-butylphenyl) (1-[[(benzyloxy)carbonyl]amino]-3-methylbutyl)phosphonate [Sienczyk 2011]; bis(4-tert-butylphenyl) (1-[[(benzyloxy)carbonyl]amino]ethyl)phosphonate [Sienczyk 2011]; bis(4-tert-butylphenyl) (1-[[(benzyloxy)carbonyl]amino]pentyl)phosphonate [Sienczyk 2011]; bis[3-(methylsulfanyl)phenyl] (1-[[(benzyloxy)carbonyl]amino]-3-methylbutyl)phosphonate [Sienczyk 2011]; bis[4-(methylsulfanyl)phenyl] (1-[[(benzyloxy)carbonyl]amino]-2-methylpropyl)phosphonate [Sienczyk 2011]; bis[4-(methylsulfanyl)phenyl] (1-[[(benzyloxy)carbonyl]amino]-3-methylbutyl)phosphonate [Sienczyk 2011]; bis[4-(methylsulfanyl)phenyl] (1-[[(benzyloxy)carbonyl]amino]butyl)phosphonate [Sienczyk 2011]; bis[4-(methylsulfanyl)phenyl] (1-[[(benzyloxy)carbonyl]amino]ethyl)phosphonate [Sienczyk 2011]; bis[4-(methylsulfanyl)phenyl] (1-[[(benzyloxy)carbonyl]amino]propyl)phosphonate [Sienczyk 2011]; bis[4-(propan-2-yl)phenyl] (1-[[(benzyloxy)carbonyl]amino]-3-methylbutyl)phosphonate [Sienczyk 2011]; bis[4-(propan-2-yl)phenyl] (1-[[(benzyloxy)carbonyl]amino]ethyl)phosphonate [Sienczyk 2011]; bis[4-(propan-2-yl)phenyl] (1-[[(benzyloxy)carbonyl]amino]pentyl)phosphonate [Sienczyk 2011]; bis[4-(propan-2-yl)phenyl] (1-[[(benzyloxy)carbonyl]amino]propyl)phosphonate [Sienczyk 2011]; dimethyl 3,3'-[[(1-[[(benzyloxy)carbonyl]amino]-3-methylbutyl)phosphoryl]bis(oxy)]dibenzoate [Sienczyk 2011]; dimethyl 4,4'-[[(1-[[(benzyloxy)carbonyl]amino]-2-methylpropyl)phosphoryl]bis(oxy)]dibenzenesulfinate [Sienczyk 2011]; dimethyl 4,4'-[[(1-[[(benzyloxy)carbonyl]amino]-2-methylpropyl)phosphoryl]bis(oxy)]dibenzoate [Sienczyk 2011]; dimethyl 4,4'-[[(1-[[(benzyloxy)carbonyl]amino]-3-methylbutyl)phosphoryl]bis(oxy)]dibenzoate [Sienczyk 2011]; dimethyl 4,4'-[[(1-[[(benzyloxy)carbonyl]amino]butyl)phosphoryl]bis(oxy)]dibenzoate [Sienczyk 2011]; dimethyl 4,4'-[[(1-[[(benzyloxy)carbonyl]amino]ethyl)phosphoryl]bis(oxy)]dibenzoate [Sienczyk 2011]; dimethyl 4,4'-[[(1-[[(benzyloxy)carbonyl]amino]pentyl)phosphoryl]bis(oxy)]dibenzoate [Sienczyk 2011]; dimethyl 4,4'-[[(1-[[(benzyloxy)carbonyl]amino]propyl)phosphoryl]bis(oxy)]dibenzoate [Sienczyk 2011]; diphenyl (1-[[(benzyloxy)carbonyl]amino]-3-methylbutyl)phosphonate [Sienczyk 2011]

References:
[Wei 2004] Wei, L.; Lai, Z.; Gan, X.; Alliston, K.R.; Zhong, J.; Epp, J.B.; Tu, J.; Perera, A.B.; Van Stipdonk, M.; Groutas, W.C. Mechanism-based inactivation of human leukocyte elastase via an enzyme-induced sulfonamide fragmentation process (2004), Arch. Biochem. Biophys., 429, 60-70.
[Beyer 2005] Beyer, G.; Melzig, M.F. Effects of propolis on hypoxanthine-xanthine oxidase-induced toxicity in cultivated human cells and on neutrophil elastase activity (2005), Biol. Pharm. Bull., 28, 1183-1186.
[Rescher 2006] Rescher, U.; Goebeler, V.; Wilbers, A.; Gerke, V. Proteolytic cleavage of annexin 1 by human leukocyte elastase (2006), Biochim. Biophys. Acta, 1763, 1320-1324.
[Dell'Aica 2006] Dell'Aica, I.; Sartor, L.; Galletti, P.; Giacomini, D.; Quintavalla, A.; Calabrese, F.; Giacometti, C.; Brunetta, E.; Piazza, F.; Agostini, C.; Garbisa, S. Inhibition of leukocyte elastase, polymorphonuclear chemoinvasion, and inflammation-triggered pulmonary fibrosis by a 4-alkyliden-beta-lactam with a galloyl moiety (2006), J. Pharmacol. Exp. Ther., 316, 539-546.
[Santagati 2007] Santagati, N.A.; Salerno, L.; Di Giacomo, C.; Vanella, L.; Ronsisvalle, S. Inhibition of human leukocyte elastase by novel thieno-1,3-oxazin-4-ones and thieno-1,3-thioxazin-4-ones (2007), Lett. Drug Des. Discov., 4, 386-393.
[Woods 2005] Woods, D.E.; Cantin, A.; Cooley, J.; Kenney, D.M.; Remold-O'Donnell, E. Aerosol treatment with MNEI suppresses bacterial proliferation in a model of chronic Pseudomonas aeruginosa lung infection (2005), Pediatr. Pulmonol., 39, 141-149.
[Attucci 2006] Attucci, S.; Gauthier, A.; Korkmaz, B.; Delepine, P.; Martino, M.F.; Saudubray, F.; Diot, P.; Gauthier, F. EPI-hNE4, a proteolysis-resistant inhibitor of human neutrophil elastase and potential anti-inflammatory drug for treating cystic fibrosis (2006), J. Pharmacol. Exp. Ther., 318, 803-809.
[Chan 2009] Chan, S.C.; Leung, V.O.; Ip, M.S.; Shum, D.K. Shed syndecan-1 restricts neutrophil elastase from alpha1-antitrypsin in neutrophilic airway inflammation (2009), Am. J. Respir. Cell Mol. Biol., 41, 620-628.
[Padron-Barthe 2008] Padron-Barthe, L.; Courta, J.; Lepretre, C.; Nagbou, A.; Torriglia, A. Leukocyte Elastase Inhibitor, the precursor of L-DNase II, inhibits apoptosis by interfering with caspase-8 activation (2008), Biochim. Biophys. Acta, 1783, 1755-1766.
[Alla 2008] Alla, V.; Kashyap, A.; Gregor, S.; Theobald, M.; Heid, H.; Galle, P.R.; Strand, D.; Strand, S. Human leukocyte elastase counteracts matrix metalloproteinase-7 induced apoptosis resistance of tumor cells (2008), Cancer Lett., 268, 331-339.
[Mehner 2008] Mehner, C.; Mueller, D.; Kehraus, S.; Hautmann, S.; Guetschow, M.; Koenig, G.M. New peptolides from the cyanobacterium Nostoc insulare as selective and potent inhibitors of human leukocyte elastase (2008), ChemBioChem, 9, 2692-2703.
[Kelly 2008] Kelly, E.; Greene, C.M.; McElvaney, N.G. Targeting neutrophil elastase in cystic fibrosis (2008), Expert Opin. Ther. Targets, 12, 145-157.
[Henriksen 2008] Henriksen, P.A.; Sallenave, J.M. Human neutrophil elastase: mediator and therapeutic target in atherosclerosis (2008), Int. J. Biochem. Cell Biol., 40, 1095-1100.
[Lepretre 2009a] Lepretre, C.; Scovassi, A.I.; Shah, G.M.; Torriglia, A. Regulation of poly(ADP-ribose) polymerase-1 functions by leukocyte elastase inhibitor/LEI-derived DNase II during caspase-independent apoptosis (2009), Int. J. Biochem. Cell Biol., 41, 1046-1054.
[Roghanian 2008] Roghanian, A.; Sallenave, J.M. Neutrophil elastase (NE) and NE inhibitors: canonical and noncanonical functions in lung chronic inflammatory diseases (cystic fibrosis and chronic obstructive pulmonary disease) (2008), J. Aerosol Med. Pulm. Drug Deliv., 21, 125-144.
[Toyama 2008] Toyama, S.; Hatori, F.; Shimizu, A.; Takagi, T. A neutrophil elastase inhibitor, sivelestat, improved respiratory and cardiac function in pediatric cardiovascular surgery with cardiopulmonary bypass (2008), J. Anesth., 22, 341-346.
[Guyot 2008] Guyot, N.; Butler, M.W.; McNally, P.; Weldon, S.; Greene, C.M.; Levine, R.L.; ONeill, S.J.; Taggart, C.C.; McElvaney, N.G. Elafin, an elastase-specific inhibitor, is cleaved by its cognate enzyme neutrophil elastase in sputum from individuals with cystic fibrosis (2008), J. Biol. Chem., 283, 32377-32385.
[Huang 2008] Huang, W.; Yamamoto, Y.; Li, Y.; Dou, D.; Alliston, K.R.; Hanzlik, R.P.; Williams, T.D.; Groutas, W.C. X-ray snapshot of the mechanism of inactivation of human neutrophil elastase by 1,2,5-thiadiazolidin-3-one 1,1-dioxide derivatives (2008), J. Med. Chem., 51, 2003-2008.
[Averhoff 2008] Averhoff, P.; Kolbe, M.; Zychlinsky, A.; Weinrauch, Y. Single residue determines the specificity of neutrophil elastase for Shigella virulence factors (2008), J. Mol. Biol., 377, 1053-1066.
[Ujiie 2008] Ujiie, Y.; Shimada, A.; Komatsu, K.; Gomi, K.; Oida, S.; Arai, T.; Fukae, M. Degradation of noncollagenous components by neutrophil elastase reduces the mechanical strength of rat periodontal ligament (2008), J. Periodont. Res., 43, 22-31.
[Koizumi 2008] Koizumi, M.; Fujino, A.; Fukushima, K.; Kamimura, T.; Takimoto-Kamimura, M. Complex of human neutrophil elastase with 1/2SLPI (2008), J. Synchrotron Radiat., 15, 308-311.
[Goulet 2008] Goulet, B.; Markovic, Y.; Leduy, L.; Nepveu, A. Proteolytic processing of cut homeobox 1 by neutrophil elastase in the MV4;11 myeloid leukemia cell line (2008), Mol. Cancer Res., 6, 644-653.
[Ekenaes 2008] Ekenaes, C.; Zebrowska, A.; Schuler, B.; Vrede, T.; Andreasen, K.; Backlund, A.; Merfort, I.; Bohlin, L. Screening for anti-inflammatory activity of 12 Arnica (Asteraceae) species assessed by inhibition of NF-kappaB and release of human neutrophil elastase (2008), Planta Med., 74, 1789-1794.
[Wang 2009] Wang, Z.; Chen, F.; Zhai, R.; Zhang, L.; Su, L.; Lin, X.; Thompson, T.; Christiani, D.C. Plasma neutrophil elastase and elafin imbalance is associated with acute respiratory distress syndrome (ARDS) development (2009), PLoS ONE, 4, e4380.
[Sullivan 2008] Sullivan, A.L.; Dafforn, T.; Hiemstra, P.S.; Stockley, R.A. Neutrophil elastase reduces secretion of secretory leukoproteinase inhibitor (SLPI) by lung epithelial cells: role of charge of the proteinase-inhibitor complex (2008), Respir. Res., 9, 60.
[Hashimoto 2008] Hashimoto, S.; Okayama, Y.; Shime, N.; Kimura, A.; Funakoshi, Y.; Kawabata, K.; Ishizaka, A.; Amaya, F. Neutrophil elastase activity in acute lung injury and respiratory distress syndrome (2008), Respirology, 13, 581-584.
[Arakawa 2008] Arakawa, N.S.; Schorr, K.; Ambrosio, S.R.; Merfort, I.; Da Costa, F.B. Further sesquiterpene lactones from Viguiera robusta and the potential anti-inflammatory activity of a heliangolide: inhibition of human neutrophil elastase release (2008), Z. Naturforsch. C, 63, 533-538.
[Lepretre 2009b] Lepretre, C.; Sidoli, G.; Scovassi, A.I.; Torriglia, A. Leukocyte elastase inhibitor: a new regulator of PARP-1 (2009), Ann. N. Y. Acad. Sci., 1171, 25-31.
[Shreder 2009] Shreder, K.R.; Cajica, J.; Du, L.; Fraser, A.; Hu, Y.; Kohno, Y.; Lin, E.C.; Liu, S.J.; Okerberg, E.; Pham, L.; Wu, J.; Kozarich, J.W. Synthesis and optimization of 2-pyridin-3-yl-benzo[d][1,3]oxazin-4-one based inhibitors of human neutrophil elastase (2009), Bioorg. Med. Chem. Lett., 19, 4743-4746.
[Xu 2010] Xu, G.H.; Kim, Y.H.; Chi, S.W.; Choo, S.J.; Ryoo, I.J.; Ahn, J.S.; Yoo, I.D. Evaluation of human neutrophil elastase inhibitory effect of iridoid glycosides from Hedyotis diffusa (2010), Bioorg. Med. Chem. Lett., 20, 513-515.
[Inoue 2009] Inoue, Y.; Omodani, T.; Shiratake, R.; Okazaki, H.; Kuromiya, A.; Kubo, T.; Sato, F. Development of a highly water-soluble peptide-based human neutrophil elastase inhibitor; AE-3763 for treatment of acute organ injury (2009), Bioorg. Med. Chem., 17, 7477-7486.
[Kawahara 2010] Kawahara, Y.; Ninomiya, I.; Fujimura, T.; Funaki, H.; Nakagawara, H.; Takamura, H.; Oyama, K.; Tajima, H.; Fushida, S.; Inaba, H.; Kayahara, M. Prospective randomized controlled study on the effects of perioperative administration of a neutrophil elastase inhibitor to patients undergoing video-assisted thoracoscopic surgery for thoracic esophageal cancer (2010), Dis. Esophagus, 23, 329-339.
[Kobayashi 2010] Kobayashi, M.; Irinoda, T.; Akiyama, Y.; Meguro, E.; Hayakawa, Y.; Funato, O.; Takagane, A. Effect of a selective neutrophil elastase inhibitor on early recovery from body water imbalance after transthoracic esophagectomy (2010), Dis. Esophagus, 23, 565-571.
[Hsieh 2010] Hsieh, P.W.; Yu, H.P.; Chang, Y.J.; Hwang, T.L. Synthesis and evaluation of benzoxazinone derivatives on activity of human neutrophil elastase and on hemorrhagic shock-induced lung injury in rats (2010), Eur. J. Med. Chem., 45, 3111-3115.
[Hajjar 2010] Hajjar, E.; Broemstrup, T.; Kantari, C.; Witko-Sarsat, V.; Reuter, N. Structures of human proteinase 3 and neutrophil elastase - so similar yet so different (2010), FEBS J., 277, 2238-2254.
[Ikegame 2010] Ikegame, Y.; Yamashita, K.; Hayashi, S.I.; Yoshimura, S.I.; Nakashima, S.; Iwama, T. Neutrophil elastase inhibitor prevents ischemic brain damage via reduction of vasogenic edema (2010), Hypertens. Res., 33, 703-707.
[Fujii 2010] Fujii, M.; Miyagi, Y.; Bessho, R.; Nitta, T.; Ochi, M.; Shimizu, K. Effect of a neutrophil elastase inhibitor on acute lung injury after cardiopulmonary bypass (2010), Interact. Cardiovasc. Thorac. Surg., 10, 859-862.
[Abe 2009] Abe, T.; Usui, A.; Oshima, H.; Akita, T.; Ueda, Y. A pilot randomized study of the neutrophil elastase inhibitor, Sivelestat, in patients undergoing cardiac surgery (2009), Interact. Cardiovasc. Thorac. Surg., 9, 236-240.
[Thongyoo 2009] Thongyoo, P.; Bonomelli, C.; Leatherbarrow, R.J.; Tate, E.W. Potent inhibitors of beta-tryptase and human leukocyte elastase based on the MCoTI-II scaffold (2009), J. Med. Chem., 52, 6197-6200.
[Mulchande 2010] Mulchande, J.; Oliveira, R.; Carrasco, M.; Gouveia, L.; Guedes, R.C.; Iley, J.; Moreira, R. 4-Oxo-beta-lactams (azetidine-2,4-diones) are potent and selective inhibitors of human leukocyte elastase (2010), J. Med. Chem., 53, 241-253.
[Kim 2009] Kim, Y.H.; Ryoo, I.J.; Choo, S.J.; Xu, G.H.; Lee, S.; Seok, S.J.; Bae, K.; Yoo, I.D. Clitocybin D, a novel human neutrophil elastase inhibitor from the culture broth of Clitocybe aurantiaca (2009), J. Microbiol. Biotechnol., 19, 1139-1141.
[Sienczyk 2011] Sienczyk, M.; Winiarski, L.; Kasperkiewicz, P.; Psurski, M.; Wietrzyk, J.; Oleksyszyn, J. Simple phosphonic inhibitors of human neutrophil elastase (2011), Bioorg. Med. Chem. Lett., 21, 1310-1314.